ModelSEED model template for microbial. Each reaction is followed by the functional roles that bring it into a model.

H2O + NAD + L-Leucine <=> NADH + NH3 + H+ + 4MOP (rxn00804; conditional)
  requires: Leucine dehydrogenase (EC 1.4.1.9)
TPP + H+ + 4MOP => CO2 + 3-Methyl-1-hydroxybutyl-TPP (rxn07432; conditional)
  requires: Branched-chain alpha-keto acid dehydrogenase, E1 component, beta subunit (EC 1.2.4.4) AND Branched-chain alpha-keto acid dehydrogenase, E1 component, alpha subunit (EC 1.2.4.4)
Lipoamide + 3-Methyl-1-hydroxybutyl-TPP <=> TPP + H+ + S-(3-Methylbutanoyl)-dihydrolipoamide-E (rxn07433; conditional)
  requires: Branched-chain alpha-keto acid dehydrogenase, E1 component, beta subunit (EC 1.2.4.4) AND Branched-chain alpha-keto acid dehydrogenase, E1 component, alpha subunit (EC 1.2.4.4)
TPP + H+ + 3-Methyl-2-oxobutanoate => CO2 + 2-Methyl-1-hydroxypropyl-TPP (rxn07430; conditional)
  requires: Branched-chain alpha-keto acid dehydrogenase, E1 component, beta subunit (EC 1.2.4.4) AND Branched-chain alpha-keto acid dehydrogenase, E1 component, alpha subunit (EC 1.2.4.4)
Lipoamide + 2-Methyl-1-hydroxypropyl-TPP <=> TPP + S-(2-Methylpropionyl)-dihydrolipoamide (rxn07431; conditional)
  requires: Branched-chain alpha-keto acid dehydrogenase, E1 component, beta subunit (EC 1.2.4.4) AND Branched-chain alpha-keto acid dehydrogenase, E1 component, alpha subunit (EC 1.2.4.4)
TPP + H+ + 3MOP => CO2 + 2-Methyl-1-hydroxybutyl-TPP (rxn07434; conditional)
  requires: Branched-chain alpha-keto acid dehydrogenase, E1 component, beta subunit (EC 1.2.4.4) AND Branched-chain alpha-keto acid dehydrogenase, E1 component, alpha subunit (EC 1.2.4.4)
Lipoamide + 2-Methyl-1-hydroxybutyl-TPP <=> TPP + H+ + S-(2-Methylbutanoyl)-dihydrolipoamide-E (rxn07435; conditional)
  requires: Branched-chain alpha-keto acid dehydrogenase, E1 component, beta subunit (EC 1.2.4.4) AND Branched-chain alpha-keto acid dehydrogenase, E1 component, alpha subunit (EC 1.2.4.4)
2-Oxoglutarate + L-Leucine <=> L-Glutamate + 4MOP (rxn00806; conditional)
  requires: Branched-chain amino acid aminotransferase (EC 2.6.1.42)
2-Oxoglutarate + L-Valine <=> L-Glutamate + 3-Methyl-2-oxobutanoate (rxn00903; conditional)
  requires: Branched-chain amino acid aminotransferase (EC 2.6.1.42)
H2O + NAD + L-Valine <=> NADH + NH3 + H+ + 3-Methyl-2-oxobutanoate (rxn01045; conditional)
  requires: Leucine dehydrogenase (EC 1.4.1.9)
L-Leucine <=> L-beta-Leucine (rxn00807; conditional)
H2O + NAD + L-beta-Leucine <=> NADH + NH3 + H+ + beta-Ketoisocaproate (rxn02783; conditional)
H2O + O2 + L-Isoleucine <=> NH3 + H2O2 + 3MOP (rxn01574; conditional)
2-Oxoglutarate + L-Isoleucine <=> L-Glutamate + 3MOP (rxn01575; conditional)
  requires: Branched-chain amino acid aminotransferase (EC 2.6.1.42)
2-Oxoglutarate + L-3-Amino-isobutyrate <=> L-Glutamate + 3-Oxo-2-methylpropanoate (rxn02926; conditional)
H2O + NAD + 3-Oxo-2-methylpropanoate <=> NADH + 2 H+ + Methylmalonate (rxn02729; conditional)
Dihydrolipoamide + Isobutyryl-CoA <=> CoA + S-(2-Methylpropionyl)-dihydrolipoamide (rxn01925; conditional)
  requires: Dihydrolipoamide acyltransferase component of branched-chain alpha-keto acid dehydrogenase complex (EC 2.3.1.168) OR Lipoamide acyltransferase component of branched-chain alpha-keto acid dehydrogenase complex (EC 2.3.1.-)
3-Hydroxyisovaleryl-CoA <=> H2O + Dimethylacryloyl-CoA (rxn02888; conditional)
FADH2 + Dimethylacryloyl-CoA => FAD + Isovaleryl-CoA (rxn02866; conditional)
  requires: Isovaleryl-CoA dehydrogenase (EC 1.3.99.10)
Dihydrolipoamide + Isovaleryl-CoA <=> CoA + H+ + S-(3-Methylbutanoyl)-dihydrolipoamide-E (rxn06586; conditional)
  requires: Dihydrolipoamide acyltransferase component of branched-chain alpha-keto acid dehydrogenase complex (EC 2.3.1.168)
NAD + 2-methyl-3-hydroxy-butyryl-CoA <=> NADH + H+ + 2-Methylacetoacetyl-CoA (rxn02933; conditional)
  requires: (Enoyl-CoA hydratase [isoleucine degradation] (EC 4.2.1.17) AND 3-hydroxyacyl-CoA dehydrogenase (EC 1.1.1.35)) OR 3-hydroxy-2-methylbutyryl-CoA dehydrogenase (EC 1.1.1.178) OR 3-hydroxyacyl-CoA dehydrogenase (EC 1.1.1.35)
Acetyl-CoA + Propionyl-CoA <=> CoA + 2-Methylacetoacetyl-CoA (rxn00676; conditional)
  requires: 3-ketoacyl-CoA thiolase [isoleucine degradation] (EC 2.3.1.16) OR 3-ketoacyl-CoA thiolase (EC 2.3.1.16)
2-methyl-3-hydroxy-butyryl-CoA <=> H2O + Tiglyl-CoA (rxn02934; conditional)
  requires: Enoyl-CoA hydratase (EC 4.2.1.17) OR Enoyl-CoA hydratase [isoleucine degradation] (EC 4.2.1.17)
H2O + Methacrylyl-CoA <=> (S)-3-Hydroxyisobutyryl-CoA (rxn02949; conditional)
  requires: Enoyl-CoA hydratase [valine degradation] (EC 4.2.1.17) OR Enoyl-CoA hydratase (EC 4.2.1.17)
H2O + (S)-3-Hydroxyisobutyryl-CoA => CoA + H+ + 3-Hydroxyisobutyrate (rxn03433; conditional)
  requires: 3-hydroxyisobutyryl-CoA hydrolase (EC 3.1.2.4)
Dihydrolipoamide + 2-Methylbutyryl-CoA <=> CoA + H+ + S-(2-Methylbutanoyl)-dihydrolipoamide-E (rxn06335; conditional)
  requires: Dihydrolipoamide acyltransferase component of branched-chain alpha-keto acid dehydrogenase complex (EC 2.3.1.168) OR Lipoamide acyltransferase component of branched-chain alpha-keto acid dehydrogenase complex (EC 2.3.1.-)
NAD + (S)-3-Hydroxyisobutyrate <=> NADH + H+ + (S)-Methylmalonate semialdehyde (rxn15510; conditional)
  requires: 3-hydroxyisobutyrate dehydrogenase (EC 1.1.1.31) OR 3-hydroxyacyl-CoA dehydrogenase (EC 1.1.1.35)
NAD + CoA + (S)-Methylmalonate semialdehyde => NADH + CO2 + Propionyl-CoA (rxn15094; conditional)
NAD + Enzyme N6-(dihydrolipoyl)lysine <=> NADH + H+ + Enzyme N6-(lipoyl)lysine (rxn15694; conditional)
Succinyl-CoA + Acetoacetate <=> Succinate + Acetoacetyl-CoA (rxn00290; conditional)
  requires: Succinyl-CoA:3-ketoacid-coenzyme A transferase subunit B (EC 2.8.3.5) OR (Butyrate-acetoacetate CoA-transferase subunit B (EC 2.8.3.9) AND Butyrate-acetoacetate CoA-transferase subunit A (EC 2.8.3.9)) OR Succinyl-CoA:3-ketoacid-coenzyme A transferase subunit A (EC 2.8.3.5)
H2O + Acetyl-CoA + Acetoacetyl-CoA => CoA + H+ + HMG-CoA (rxn01454; conditional)
  requires: Hydroxymethylglutaryl-CoA synthase (EC 2.3.3.10)
HMG-CoA <=> Acetyl-CoA + Acetoacetate (rxn00991; conditional)
  requires: Hydroxymethylglutaryl-CoA lyase (EC 4.1.3.4)
HMG-CoA <=> H2O + 3-Methylglutaconyl-CoA (rxn01504; conditional)
  requires: Methylglutaconyl-CoA hydratase (EC 4.2.1.18) OR methylglutaconyl-CoA hydratase (EC 4.2.1.18)
ATP + H2CO3 + Dimethylacryloyl-CoA <=> ADP + Phosphate + H+ + 3-Methylglutaconyl-CoA (rxn02889; conditional)
  requires: Methylcrotonyl-CoA carboxylase biotin-containing subunit (EC 6.4.1.4) OR (Biotin carboxylase of methylcrotonyl-CoA carboxylase (EC 6.3.4.14) AND Methylcrotonyl-CoA carboxylase carboxyl transferase subunit (EC 6.4.1.4))
L-Alanine + 3-Oxo-2-methylpropanoate <=> Pyruvate + L-3-Amino-isobutyrate (rxn02925; conditional)
  requires: Omega-amino acid--pyruvate aminotransferase (EC 2.6.1.18)
H2O2 + H+ + Methylmalonate <=> H2O + O2 + 3-Oxo-2-methylpropanoate (rxn11475; conditional)
  requires: aldehyde oxidase (EC 1.2.3.1)
H2O + NAD + (S)-Methylmalonate semialdehyde <=> NADH + 2 H+ + Methylmalonate (rxn35536; gapfilling)

Name of this pathway: Valine, leucine and isoleucine degradation